Organisms with evidence: Vibrio alginolyticus, Vibrio alginolyticus NBRC 15630 = ATCC 17749, Vibrio cholerae, Vibrio parahaemolyticus, Vibrio vulnificus, Vibrio vulnificus CMCP6
Source: MetaCyc
The source copy stores no step order; order and directions below are inferred from shared metabolites.

Reactions in order:
1. L-aspartate + ATP => L-aspartyl-4-phosphate + ADP (EC 2.7.2.4)
   enzyme: aspartokinase [Corynebacterium glutamicum], encoded by lysCβ (Cgl0251)
   enzyme: aspartate kinase I [Bacillus subtilis], encoded by dapG (BSU16760); inhibited by meso-diaminopimelate; located in cytosol
   enzyme: aspartate kinase [Escherichia coli], encoded by thrA (b0002); activated by L-homoserine; inhibited by L-threonine (competitive), L-lysine
   enzyme: aspartate kinase [Methanocaldococcus jannaschii], encoded by MJ0571; cofactors: Mg2+; inhibited by L-threonine (competitive)
   enzyme: aspartate kinase [Escherichia coli], encoded by lysC (b4024); inhibited by L-lysine (allosteric), S-(2-aminoethyl)-L-cysteine, L-leucine; located in cytosol
   enzyme: aspartate kinase [Escherichia coli], encoded by metL (b3940); located in cytosol
   enzyme: aspartate kinase [Arabidopsis thaliana], encoded by AK3 (At3g02020)
   enzyme: aspartate kinase II [Bacillus subtilis], encoded by lysCβ (BSU28470); activated by ammonium, K+; inhibited by L-lysine (noncompetitive)
   enzyme: aspartokinase [Halomonas elongata DSM 2581], encoded by lysC (E1V8H0)
   enzyme: aspartate kinase III [Bacillus subtilis], encoded by yclM (BSU03790); activated by L-threonine (allosteric); inhibited by L-lysine (noncompetitive)
2. L-aspartyl-4-phosphate + NADPH + H+ <=> L-aspartate 4-semialdehyde + phosphate + NADP+ (EC 1.2.1.11)
   enzyme: aspartate-semialdehyde dehydrogenase [Methanocaldococcus jannaschii], encoded by asd (MJ0205)
   enzyme: aspartate semialdehyde dehydrogenase [Arabidopsis thaliana], encoded by AT1G14810 (Q8VYI4)
   enzyme: aspartate-β-semialdehyde dehydrogenase [Vibrio cholerae], encoded by asd (VC_2036)
   enzyme: aspartate-semialdehyde dehydrogenase [Halomonas elongata DSM 2581], encoded by asd (E1VB58); inhibited by formaldehyde
   enzyme: aspartate-semialdehyde dehydrogenase [Escherichia coli], encoded by asd (b3433); inhibited by glutathione, boric acid, 5,5'-dithio-bis-2-nitrobenzoate, ammonium, Na+, L-2-amino-4-oxo-5-chloropentanoate (competitive), K+, iodoacetate (noncompetitive), p-hydroxymercuribenzoate (noncompetitive), tris, N-ethylmaleimide (noncompetitive), L-cystine; located in cytosol
   enzyme: aspartate semialdehyde dehydrogenase [Bacillus subtilis], encoded by asd (BSU16750)
3. L-aspartate 4-semialdehyde + L-glutamate <=> L-2,4-diaminobutanoate + 2-oxoglutarate (EC 2.6.1.76)
   enzyme: diaminobutyrate aminotransferase [Acinetobacter baumannii], encoded by dat (P56744)
   enzyme: diaminobutyrate—2-oxoglutarate transaminase [Acinetobacter baumannii AYE], encoded by dat (B0VCM6); cofactors: pyridoxal 5'-phosphate
   enzyme: L-2,4-diaminobutyrate:2-ketoglutarate 4-aminotransferase [Pseudomonas aeruginosa], encoded by pvdH (Q9I168)
   enzyme: diaminobutyrate--2-oxoglutarate transaminase [Sinorhizobium meliloti], encoded by rhbA (RA1258)
   enzyme: diaminobutyrate-2-oxoglutarate transaminase [Halomonas elongata DSM 2581], encoded by ectB (HELO_2589); cofactors: pyridoxal 5'-phosphate; activated by K+
   enzyme: L-2,4-diaminobutyrate aminotransferase [Vibrio cholerae], encoded by VC1625 (D0WZF8)
4. H+ + L-2,4-diaminobutanoate => propane-1,3-diamine + CO2 (EC 4.1.1.86)
   enzyme: L-2,4-diaminobutyrate decarboxylase [Sinorhizobium meliloti], encoded by rhbB (RA1259)
   enzyme: diaminobutyrate decarboxylase [Acinetobacter baumannii AYE], encoded by ddc (B0VCM7); cofactors: pyridoxal 5'-phosphate
   enzyme: L-2,4-diaminobutyrate decarboxylase [Vibrio cholerae], encoded by VC1625 (D0WZF8)
   enzyme: L-2,4-diaminobutyrate decarboxylase [Acinetobacter calcoaceticus], encoded by ddc (D0S1M8); cofactors: pyridoxal 5'-phosphate; activated by Ca2+ (allosteric)
5. L-aspartate 4-semialdehyde + propane-1,3-diamine + NADPH + H+ => carboxynorspermidine + NADP+ + H2O (EC 1.5.1.43)
   enzyme: carboxynorspermidine dehydrogenase [Vibrio cholerae], encoded by VC1624 (VC_1624)
   enzyme: carboxynorspermidine dehydrogenase [Vibrio alginolyticus NBRC 15630 = ATCC 17749], encoded by nspC (A0A0H0Y814); activated by L-dithiothreitol; inhibited by N-ethylmaleimide, iodoacetamide
   follows step 2
6. H+ + carboxynorspermidine => norspermidine + CO2 (EC 4.1.1.96)
   enzyme: carboxynorspermidine decarboxylase [Vibrio cholerae], encoded by VC1623 (VC_1623)
   enzyme: carboxynorspermidine decarboxylase [Vibrio vulnificus], encoded by VVI_3048 (VV1_3048)
   enzyme: carboxynorspermidine decarboxylase [Vibrio alginolyticus NBRC 15630 = ATCC 17749], encoded by nspC (Q56575); cofactors: pyridoxal 5'-phosphate; activated by L-dithiothreitol; inhibited by Zn2+, Mn2+, Fe2+, Fe3+

Genes (21): lysCβ, dapG, thrA, MJ0571, lysC, metL, AK3, yclM, asd, AT1G14810, dat, pvdH, rhbA, ectB, VC1625, rhbB, ddc, VC1624, nspC, VC1623, VVI_3048

Pathway name: norspermidine biosynthesis

Identifier: PWY-6562
Synonyms: sym-norspermidine biosynthesis
Pathway class: Amide, Amidine, Amine, and Polyamine Biosynthesis
Part of: superpathway of polyamine biosynthesis III
Expected taxonomic range: Vibrionaceae
Key reactions: diaminobutyrate-2-oxoglutarate transaminase; L-2,4-diaminobutyrate decarboxylase; carboxynorspermidine decarboxylase; carboxynorspermidine dehydrogenase
References: PMID 16237027, 19196710, 20194510, 3697846

Summary:
General Background

Polyamines are found in bacteria, archaea and eukaryotes and are necessary for normal cellular physiology. They include the diamine putrescine, the triamines spermidine, norspermidine (sym-norspermidine) and sym-homospermidine (homospermidine) and the tetraamine spermine (in [PMID 20194510] and in [PMID 19196710]). Links to their biosynthetic pathways can be found by clicking on these compounds links. See also superpathway of polyamine biosynthesis I, superpathway of polyamine biosynthesis II and superpathway of polyamine biosynthesis III. In members of the genus Vibrio, norspermidine is a major polyamine (in [PMID 19196710].

About This Pathway

In this pathway L-aspartate-semialdehyde donates a carboxyaminopropyl group to propane-1,3-diamine to form carboxynorspermidine in a reaction catalyzed by carboxynorspermidine/carboxyspermidine dehydrogenase (CANSDH). Decarboxylation of carboxynorspermidine catalyzed by carboxynorspermidine/carboxyspermidine decarboxylase (CANSDC) produces norspermidine. L-aspartate-semialdehyde is also a precursor for propane-1,3-diamine biosynthesis from L-2,4-diaminobutanoate which is catalyzed by a bifunctional fusion protein L-2,4-diaminobutyrate aminotransferase/decarboxylase (DABA AT/DC) ( [PMID 3697846, 19196710] and in [PMID 20194510]).

This L-aspartate-semialdehyde based pathway has been experimentally demonstrated in vivo in Vibrio cholerae including a branch of this pathway that leads to the biosynthesis of spermidine as shown in the pathway link. Both pathways are shown together in superpathway of polyamine biosynthesis III.

Heterologous expression in Escherichia coli of the genes encoding the enzymes in this pathway resulted in accumulation of propane-1,3-diamine and norspermidine (which are inactive polyamines in Escherichia coli). Deletion of the gene encoding CANSDC in Vibrio cholerae resulted in accumulation of carboxynorspermidine. Deletion of the genes encoding either CANSDC or CANSDH led to loss of norspermidine and spermidine, thus identifying the gene encoding CANSDH. Interestingly, deletion of the Vibrio cholerae genes encoding either CANSDH or CANSDC reduced the growth rate of planktonic cells by approximately 50% and severely reduced biofilm formation. Biofilm formation could be rescued by adding exogenous norspermidine, but not spermidine. The pathway did not appear to be related to the infectivity of Vibrio cholerae, using a mouse model [PMID 19196710]. Earlier work also suggested a role for norspermidine in biofilm formation in Vibrio cholerae [PMID 16237027].

Bioinformatic analysis suggested that DABA AT/DC fusion proteins and their clustering with CANSDH and CANSDC were found only in the family Vibrionaceae, giving support to their role in both spermidine and norspermidine biosynthesis in these organisms. However, a clustered pair of CANSDH and CANSDC genes was widespread in the α-, β-, γ-, δ- and ε-proteobacteria, firmicutes and a candidate division TG-1, suggesting that the pathway for spermidine biosynthesis may be more widely used. However, this conclusion could not be extended to norspermidine biosynthesis without experimental support due to the use of L-2,4-diaminobutanoate in other pathways (see ectoine biosynthesis, pyoverdine I biosynthesis and rhizobactin 1021 biosynthesis) [PMID 19196710].
